phosphogluconate dehydratase (Phosphogluconate dehydratase, edd, UniProt P0ADF6)

Organism: Escherichia coli K-12
EC: 4.2.1.12

Reactions catalysed:
gluconate 6-phosphate => Water + 2-Keto-3-deoxy-6-phosphogluconic acid

Function:
Involved in phosphogluconate dehydratase activity. 6-phospho-D-gluconate = 2-dehydro-3-deoxy-6- phospho-D-gluconate + H(2)O.